Relations of Homo sapiens SEPSECS-AS1 in Comparative Toxicogenomics Database, through Pathway Commons

SEPSECS-AS1 is affected by 17beta-estradiol [PMID 31614463]; benzo[a]pyrene [PMID 30157460]; bisphenol A [PMID 31715268].